Organism: Pseudomonas aeruginosa PAO1
Location: Cytoplasmic
General function: regulation of transcription, DNA-templated
Specific function: DNA binding, sequence-specific DNA binding transcription factor activity

## Gene Ontology
Function: DNA binding; sequence-specific DNA binding transcription factor activity
Process: regulation of transcription, DNA-templated

Protein: probable transcriptional regulator (PA4806)